Relations of Homo sapiens TMED2-DT in Comparative Toxicogenomics Database, through Pathway Commons

TMED2-DT is affected by acrylamide [PMID 32763439]; gold molecular entity [PMID 34973136].